A tailoring enzyme of natural product biosynthesis.

Organism: Amycolatopsis balhimycina DSM 5908
Cluster: balhimycin (MIBiG BGC0000311)
Cofactors: Heme, Fe

Reaction 1: cyclization. Installs a biaryl ether bond on the balhiycin precursor. The reaction might be less specific than depicted in the reaction SMARTS. There is no detailed study on the specificity so far. The reaction occurs probably while the precursor peptide backbone is bound to the NRPS as shown for the closely related vancomycin biosynthesis (10.1002/ANIE.200461278).
  CC(C)C[C@@H](N)C(=O)N[C@H]1C(=O)N[C@@H](CC(N)=O)C(=O)N[C@H]2C(=O)N[C@H](c3ccc(O)cc3)C(=O)N[C@H](C(=O)N[C@H](C(=O)O)c3cc(O)cc(O)c3)[C@H](O)c3ccc(c(Cl)c3)Oc3cc2cc(c3O)Oc2ccc(cc2Cl)[C@H]1O => CC(C)C[C@@H](N)C(=O)N[C@H]1C(=O)N[C@@H](CC(N)=O)C(=O)N[C@H]2C(=O)N[C@H]3C(=O)N[C@H](C(=O)N[C@H](C(=O)O)c4cc(O)cc(O)c4-c4cc3ccc4O)[C@H](O)c3ccc(c(Cl)c3)Oc3cc2cc(c3O)Oc2ccc(cc2Cl)[C@H]1O (Introduces the second crosslink (biaryl ether) between hpg5 and dhpg7 of the balhimycin precursor.) [intermediate]
  reaction SMARTS: [#6:77]-[#6:78](-[#6:79])-[#6:76]-[#6@@H:75](-[#7:74])-[#6:73](=[O:72])-[#7:71]-[#6@@H:70]-1-[#6@H:69](-[#8:68])-[c:67]2[c:66][c:65][c:64](-[#8:63]-[c:45]3[c:46][c:47]-4[c:1][c:42](-[#8:41]-[c:40]5[c:39][c:38][c:37]([c:36][c:35]5[Cl:34])-[#6@@H:33](-[#8:32])-[#6@H:31](-[#7:30]-[#6:29](=[O:28])-[#6@H:27](-[#7:26]-[#6:25](=[O:24])-[#6@@H:48]-4-[#7:49]-[#6:51](=[O:50])-[#6@H:56](-[#6:55]-[#6:54](-[#7:53])=[O:52])-[#7:57]-[#6:59]-1=[O:58])-[c:23]1[c:17][c:18][c:20](-[#8:19])[c:21][c:22]1)-[#6:16](=[O:15])-[#7:14]-[#6@H:13](-[#6:12](-[#8:11])=[O:10])-[c:9]1[c:2][c:4](-[#8:3])[c:5][c:7](-[#8:6])[c:8]1)[c:44]3-[#8:43])[c:62]([Cl:61])[c:60]2>>[#6:79]-[#6:78](-[#6:77])-[#6:76]-[#6@@H:75](-[#7:74])-[#6:73](=[O:72])-[#7:71]-[#6@@H:70]-1-[#6@H:69](-[#8:68])-[c:67]2[c:66][c:65][c:64](-[#8:63]-[c:45]3[c:46][c:47]-4[c:1][c:42](-[#8:41]-[c:40]5[c:39][c:38][c:37]([c:36][c:35]5[Cl:34])-[#6@@H:33](-[#8:32])-[#6@@H:31]-5-[#7:30]-[#6:29](=[O:28])-[#6@H:27](-[#7:26]-[#6:25](=[O:24])-[#6@@H:48]-4-[#7:49]-[#6:51](=[O:50])-[#6@H:56](-[#6:55]-[#6:54](-[#7:53])=[O:52])-[#7:57]-[#6:59]-1=[O:58])-[c:23]1[c:17][c:18][c:20](-[#8:19])[c:21]([c:22]1)-[c:2]1[c:4](-[#8:3])[c:5][c:7](-[#8:6])[c:8][c:9]1-[#6@H:13](-[#7:14]-[#6:16]-5=[O:15])-[#6:12](-[#8:11])=[O:10])[c:44]3-[#8:43])[c:62]([Cl:61])[c:60]2
  evidence: Knock-out studies; doi:10.1002/1521-3773(20011217)40:24<4688::AID-ANIE4688>3.0.CO;2-M, doi:10.1016/j.jbiotec.2006.04.009

References: doi:10.1016/j.jbiotec.2006.04.009, doi:10.1128/AAC.43.7.1565, doi:10.1002/1521-3773(20011217)40:24<4688::AID-ANIE4688>3.0.CO;2-M

The enzyme is OxyC, Cytochrome P450 (MITE MITE0000027; uniprot O87675, genpept CAA76549.1).